RHEA:15445: carbamoyl-serine ammonia-lyase

Enzyme classification: EC 4.3.1.13, carbamoyl-serine ammonia-lyase
Equation: O-carbamoyl-L-serine + H2O + H(+) = pyruvate + 2 NH4(+) + CO2
Left side:
- O-carbamoyl-L-serine [O-carbamoyl-L-serine zwitterion]: CHEBI:57594; formula C4H8N2O4, charge 0; SMILES NC(=O)OC[C@H]([NH3+])C(=O)[O-]
- H2O [water]: CHEBI:15377; formula H2O, charge 0; SMILES O
- H(+) [hydron]: CHEBI:15378; formula H, charge 1; SMILES [H+]
Right side:
- pyruvate: CHEBI:15361; formula C3H3O3, charge -1; SMILES CC(=O)C(=O)[O-]
- CO2 [carbon dioxide]: CHEBI:16526; formula CO2, charge 0; SMILES O=C=O
- 2 x NH4(+) [ammonium]: CHEBI:28938; formula H4N, charge 1; SMILES [NH4+]
Reaction SMILES (left to right): NC(=O)OC[C@H]([NH3+])C(=O)[O-].[H]O[H].[H+]>>CC(=O)C(=O)[O-].[H][N+]([H])([H])[H].[H][N+]([H])([H])[H].O=C=O
Status: approved, chemically balanced.
Gene Ontology function: GO:0047766 carbamoyl-serine ammonia-lyase activity
Cross-references: MetaCyc CARBAMOYL-SERINE-AMMONIA-LYASE-RXN; KEGG R00213
Comment: Multi-step reaction: RHEA:43004 + RHEA:40667 + RHEA:40671

Literature: PMID:4761084
